A KEGG reference pathway (all organisms)

## Interactions and regulation
- CLTA/CLTB/CLTC binds AP2A group (AP2A, AP2B1, AP2M1, AP2S1).
- RAB3A binds RIMS1.
- STXBP1 binds STX1A/STX1B_2_3.
- STX1A/STX1B_2_3 binds SNAP25.
- VAMP2 binds STX1A/STX1B_2_3.
- Calcium cation binds SYT1.
- STX1A/STX1B_2_3 binds VAMP2.

## Orthologs on the map
- dynamin 1/3 (DNM1_3, K01528) [EC 3.6.5.5]: human DNM1, DNM2, DNM3
- V-type H+-transporting ATPase subunit H (ATPeV1H, K02144): human ATP6V1H; budding yeast VMA13
- V-type H+-transporting ATPase subunit A (ATPeV1A, ATP6A, K02145) [EC 7.1.2.2]: human ATP6V1A; budding yeast VMA1
- V-type H+-transporting ATPase subunit d (ATPeV0D, ATP6D, K02146): human ATP6V0D2, ATP6V0D1; budding yeast VMA6
- V-type H+-transporting ATPase subunit B (ATPeV1B, ATP6B, K02147): human ATP6V1B1, ATP6V1B2; budding yeast VMA2
- V-type H+-transporting ATPase subunit C (ATPeV1C, ATP6C, K02148): human ATP6V1C2, ATP6V1C1; budding yeast VMA5
- V-type H+-transporting ATPase subunit D (ATPeV1D, ATP6M, K02149): human ATP6V1D; budding yeast VMA8
- V-type H+-transporting ATPase subunit E (ATPeV1E, ATP6E, K02150): human ATP6V1E1, ATP6V1E2; budding yeast VMA4
- V-type H+-transporting ATPase subunit F (ATPeV1F, ATP6S14, K02151): human ATP6V1FP2, ATP6V1F; budding yeast VMA7
- V-type H+-transporting ATPase subunit G (ATPeV1G, ATP6G, K02152): human ATP6V1G3, ATP6V1G2, ATP6V1G1; budding yeast VMA10
- V-type H+-transporting ATPase subunit e (ATPeV0E, ATP6H, K02153): human ATP6V0E2, ATP6V0E1; budding yeast VMA9
- V-type H+-transporting ATPase subunit a (ATPeV0A, ATP6N, K02154): human TCIRG1, ATP6V0A2, ATP6V0A4, ATP6V0A1; budding yeast STV1, VPH1
- V-type H+-transporting ATPase 16kDa proteolipid subunit (ATPeV0C, ATP6L, K02155): human ATP6V0C; budding yeast VMA3, VMA11
- V-type H+-transporting ATPase 21kDa proteolipid subunit (ATPeV0B, ATP6F, K03661): human ATP6V0B; budding yeast VMA16
- voltage-dependent calcium channel P/Q type alpha-1A (CACNA1A, CAV2.1, K04344): human CACNA1A
- syntaxin 1A (STX1A, K04560): human STX1A
- clathrin light chain A (CLTA, LCA, K04644): human CLTA
- clathrin light chain B (CLTB, LCB, K04645): human CLTB
- clathrin heavy chain (CLTC, K04646): human CLTC, CLTCL1; budding yeast CHC1
- voltage-dependent calcium channel N type alpha-1B (CACNA1B, CAV2.2, K04849): human CACNA1B
- solute carrier family 6 (neurotransmitter transporter, GABA) member 1 (SLC6A1, GAT1, K05034): human SLC6A1
- solute carrier family 6 (neurotransmitter transporter, noradrenalin) member 2 (SLC6A2, NET, K05035): human SLC6A2
- solute carrier family 6 (neurotransmitter transporter, dopamine) member 3 (SLC6A3, DAT, K05036): human SLC6A3
- solute carrier family 6 (neurotransmitter transporter, serotonin) member 4 (SLC6A4, SERT, K05037): human SLC6A4
- solute carrier family 6 (neurotransmitter transporter, glycine) member 5/9 (SLC6A5_9, GLYT, K05038): human SLC6A9, SLC6A5
- solute carrier family 6 (neurotransmitter transporter, L-proline) member 7 (SLC6A7, PROT, K05040): human SLC6A7
- solute carrier family 6 (neurotransmitter transporter, GABA) member 11 (SLC6A11, GAT3, K05044): human SLC6A11
- solute carrier family 6 (neurotransmitter transporter, betaine/GABA) member 12 (SLC6A12, BGT1, K05045): human SLC6A12
- solute carrier family 6 (neurotransmitter transporter, GABA) member 13 (SLC6A13, GAT2, K05046): human SLC6A13
- solute carrier family 1 (neuronal/epithelial high affinity glutamate transporter), member 1 (SLC1A1, EAAT3, K05612): human SLC1A1
- solute carrier family 1 (glial high affinity glutamate transporter), member 2 (SLC1A2, EAAT2, K05613): human SLC1A2
- solute carrier family 1 (glial high affinity glutamate transporter), member 3 (SLC1A3, EAAT1, K05614): human SLC1A3
- solute carrier family 1 (high affinity glutamate/aspartate transporter), member 6 (SLC1A6, EAAT4, K05617): human SLC1A6
- solute carrier family 1 (glutamate transporter), member 7 (SLC1A7, EAAT5, K05618): human SLC1A7
- vesicle-fusing ATPase (NSF, SEC18, K06027) [EC 3.6.4.6]: human NSF; budding yeast SEC18
- Ras-related protein Rab-3A (RAB3A, K07882): human RAB3A
- MFS transporter, DHA1 family, solute carrier family 18 (vesicular amine transporter), member A1/2 (SLC18A1_2, VMAT, K08155): human SLC18A1, SLC18A2
- syntaxin 1B/2/3 (STX1B_2_3, K08486): human STX1B, STX2, STX3; budding yeast SSO2, SSO1
- AP-2 complex subunit alpha (AP2A, K11824): human AP2A1, AP2A2; budding yeast APL3
- AP-2 complex subunit beta-1 (AP2B1, K11825): human AP2B1; budding yeast APL1
- AP-2 complex subunit mu-1 (AP2M1, K11826): human AP2M1; budding yeast APM4
- AP-2 complex subunit sigma-1 (AP2S1, K11827): human AP2S1; budding yeast APS2
- MFS transporter, ACS family, solute carrier family 17 (sodium-dependent inorganic phosphate cotransporter), member 6/7/8 (SLC17A6_7_8, K12302): human SLC17A8, SLC17A7, SLC17A6
- vesicle-associated membrane protein 2 (VAMP2, K13504): human VAMP2
- MFS transporter, DHA1 family, solute carrier family 18 (vesicular acetylcholine transporter), member A3 (SLC18A3, VACHT, K14636): human SLC18A3
- solute carrier family 32 (vesicular inhibitory amino acid transporter) (SLC32A, VGAT, K15015): human SLC32A1; budding yeast AVT1
- synaptotagmin-1 (SYT1, K15290): human SYT1
- regulating synaptic membrane exocytosis protein 1 (RIMS1, RIM1, K15291): human RIMS1
- syntaxin-binding protein 1 (STXBP1, MUNC18-1, K15292): human STXBP1; budding yeast SEC1
- protein unc-13 A/B/C (UNC13A_B_C, MUNC13, K15293): human UNC13B, UNC13A, UNC13C
- complexin-1/2 (CPLX1_2, K15294): human CPLX2, CPLX1
- complexin-3/4 (CPLX3_4, K15295): human CPLX4, CPLX3
- alpha-soluble NSF attachment protein (NAPA, SNAPA, K15296): human NAPA; budding yeast SEC17
- synaptosomal-associated protein 25 (SNAP25, K18211): human SNAP25
- dynamin 2 (DNM2, K23484) [EC 3.6.5.5]: human DNM2

## Compounds
- ATP (C00002)
- L-Glutamate (C00025)
- Glycine (C00037)
- Calcium cation (C00076)
- H+ (C00080)
- 4-Aminobutanoate (C00334)
- Histamine (C00388)
- L-Noradrenaline (C00547)
- Serotonin (C00780)
- Acetylcholine (C01996)
- Dopamine (C03758)
- Leu-enkephalin (C16041)

Name of this pathway: Synaptic vesicle cycle
KEGG reference pathway map04721
Class: Organismal Systems > Nervous system

Communication between neurons is mediated by the release of neurotransmitter from synaptic vesicles (SVs). At the nerve terminal, SVs cycle through repetitive episodes of exocytosis and endocytosis. SVs are filled with neurotransmitters by active transport. The loaded SVs are then docked at a specialized region of the presynaptic plasma membrane known as the active zone, where they undergo a priming reaction. Upon arrival of an action potential, Ca2+ enters through voltage-gated channels and neurotransmitter is released by exocytosis, usually in less than a millisecond. After fusion, the vesicle is retrieved by endocytosis and reloaded for another round of exocytosis.

## Related pathways
- Endocytosis (map04144)
- Glutamatergic synapse (map04724)
- Cholinergic synapse (map04725)
- Serotonergic synapse (map04726)
- GABAergic synapse (map04727)
- Dopaminergic synapse (map04728)

## Cross-references
- GO: 0016079 0048488

## References
- Li L and Chin LS. The molecular machinery of synaptic vesicle exocytosis. Cell Mol Life Sci 60:942-60 (2003) doi:10.1007/s00018-003-2240-7
- Nestler EJ et al. Molecular neuropharmacology: A foundation for clinical neuroscience The McGraw-Hill Companies, Inc. (2001)
- Chapman ER. How does synaptotagmin trigger neurotransmitter release? Annu Rev Biochem 77:615-41 (2008) doi:10.1146/annurev.biochem.77.062005.101135
- Benfenati F et al. Protein-protein interactions and protein modules in the control of neurotransmitter release. Philos Trans R Soc Lond B Biol Sci 354:243-57 (1999) doi:10.1098/rstb.1999.0376
- de Saint Basile G et al. Molecular mechanisms of biogenesis and exocytosis of cytotoxic granules. Nat Rev Immunol 10:568-79 (2010) doi:10.1038/nri2803
- Carr CM and Munson M. Tag team action at the synapse. EMBO Rep 8:834-8 (2007) doi:10.1038/sj.embor.7401051
- Sudhof TC. The synaptic vesicle cycle. Annu Rev Neurosci 27:509-47 (2004) doi:10.1146/annurev.neuro.26.041002.131412
- Gundelfinger ED et al. Temporal and spatial coordination of exocytosis and endocytosis. Nat Rev Mol Cell Biol 4:127-39 (2003) doi:10.1038/nrm1016
- Tang J et al. A complexin/synaptotagmin 1 switch controls fast synaptic vesicle exocytosis. Cell 126:1175-87 (2006) doi:10.1016/j.cell.2006.08.030
- Chapman ER. Synaptotagmin: a Ca(2+) sensor that triggers exocytosis? Nat Rev Mol Cell Biol 3:498-508 (2002) doi:10.1038/nrm855
- Sudhof TC. The synaptic vesicle cycle: a cascade of protein-protein interactions. Nature 375:645-53 (1995) PMID:7791897
- Rizo J and Sudhof TC. Snares and Munc18 in synaptic vesicle fusion. Nat Rev Neurosci 3:641-53 (2002) doi:10.1038/nrn898
- Malsam J et al. Membrane fusion: SNAREs and regulation. Cell Mol Life Sci 65:2814-32 (2008) doi:10.1007/s00018-008-8352-3
- PubMed ids linked to this entry: 10212473, 12094216, 12154365, 12563290, 12827282, 15217342, 16990140, 17767192, 18275379, 18726177, 20634814, 7791897
